# alpha-D-hexose 1-phosphate 1,6-phosphomutase
KEGG reaction R03319

Equation
alpha-D-Hexose 1-phosphate <=> alpha-D-Hexose 6-phosphate

Compounds
alpha-D-Hexose 1-phosphate (C01171, C6H13O9P)
alpha-D-Hexose 6-phosphate (C03735, C6H13O9P)

Substrate-product pairs
alpha-D-Hexose 1-phosphate / alpha-D-Hexose 6-phosphate (RC00408)

Enzymes
2.7.5.2 Transferred to (EC 5.4.2.2)
